# hsa-miR-4711-3p

Organism: Mus musculus
Source: miRTarBase
Content: experimentally tested microRNA to target interactions; genes are those of the organism named

Weak evidence from HITS-CLIP聽, PMID 24038734 (7):
- Arhgef9 (CDC42 guanine nucleotide exchange factor 9)
- Hmox1 (heme oxygenase 1)
- Igf1 (insulin-like growth factor 1)
- Katnal1 (katanin p60 subunit A-like 1)
- Mcm8 (minichromosome maintenance 8 homologous recombination repair factor)
- Mitf (melanogenesis associated transcription factor)
- Nav1 (neuron navigator 1)
